Curated chemical-gene interactions, Comparative Toxicogenomics Database (part 8 of 14)
Organism: Mus musculus

- [2-ethylhexyldiphenylphosphate co-treated with Dexamethasone co-treated with the compound co-treated with INS1 protein] results in increased expression of MIR193A mRNA (PMID 36764644)
- [2-ethylhexyldiphenylphosphate co-treated with Dexamethasone co-treated with the compound co-treated with INS1 protein] results in increased expression of MIR205 mRNA (PMID 36764644)
- [2-ethylhexyldiphenylphosphate co-treated with Dexamethasone co-treated with the compound co-treated with INS1 protein] results in increased expression of MIR708 mRNA (PMID 36764644)
- [2-ethylhexyldiphenylphosphate co-treated with Dexamethasone co-treated with the compound co-treated with INS1 protein] results in increased expression of PPARG mRNA (PMID 36764644)
- [2-ethylhexyldiphenylphosphate co-treated with Dexamethasone co-treated with the compound co-treated with INS1 protein] results in increased expression of PPARG protein (PMID 36764644)
- [3,5,6-trichloro-2-pyridinol co-treated with the compound co-treated with INS1 protein] results in increased expression of PPARG protein (PMID 32017950)
- 3,5,6-trichloro-2-pyridinol promotes the reaction [[Dexamethasone co-treated with the compound co-treated with INS1 protein] results in increased expression of PPARG mRNA] (PMID 32017950)
- [Acrylamide co-treated with the compound co-treated with Dexamethasone co-treated with INS1 protein] results in increased phosphorylation of MAPK1 protein (PMID 30409764)
- [Acrylamide co-treated with the compound co-treated with Dexamethasone co-treated with INS1 protein] results in increased phosphorylation of MAPK3 protein (PMID 30409764)
- Acrylamide inhibits the reaction [[the compound co-treated with Dexamethasone co-treated with INS1 protein] results in increased expression of LPL mRNA] (PMID 30409764)
- Acrylamide inhibits the reaction [[the compound co-treated with Dexamethasone co-treated with INS1 protein] results in increased expression of TFAP2A mRNA] (PMID 30409764)
- Acrylamide promotes the reaction [[the compound co-treated with Dexamethasone co-treated with INS1 protein] results in increased expression of PPARG mRNA] (PMID 30409764)
- Acrylamide promotes the reaction [[the compound co-treated with Dexamethasone co-treated with INS1 protein] results in increased expression of PPARG protein] (PMID 30409764)
- Acrylamide promotes the reaction [[the compound co-treated with Dexamethasone co-treated with INS1 protein] results in increased expression of SREBF1 protein] (PMID 30409764)
- andrographolide inhibits the reaction [[the compound co-treated with Dexamethasone co-treated with INS1 protein] results in increased expression of PPARG protein] (PMID 27475717)
- andrographolide inhibits the reaction [[the compound co-treated with Dexamethasone co-treated with INS1 protein] results in increased expression of SCD1 mRNA] (PMID 27475717)
- andrographolide inhibits the reaction [[the compound co-treated with Dexamethasone co-treated with INS1 protein] results in increased expression of SCD1 protein] (PMID 27475717)
- andrographolide inhibits the reaction [[the compound co-treated with Dexamethasone co-treated with INS1 protein] results in increased phosphorylation of MAPK1 protein] (PMID 27475717)
- andrographolide inhibits the reaction [[the compound co-treated with Dexamethasone co-treated with INS1 protein] results in increased phosphorylation of MAPK3 protein] (PMID 27475717)
- [bisphenol A co-treated with INS1 protein co-treated with the compound co-treated with Dexamethasone] affects the expression of PPARG mRNA (PMID 33203037)
- [bisphenol A co-treated with INS1 protein co-treated with the compound co-treated with Dexamethasone] affects the expression of TNF mRNA (PMID 33203037)
- [bisphenol A co-treated with INS1 protein co-treated with the compound co-treated with Dexamethasone] affects the methylation of PPARG promoter (PMID 33203037)
- [bisphenol S co-treated with Dexamethasone co-treated with the compound co-treated with INS1 protein] affects the expression of PPARG protein (PMID 32220626)
- [Chlorpyrifos co-treated with the compound co-treated with INS1 protein] results in increased expression of PPARG protein (PMID 32017950)
- Chlorpyrifos promotes the reaction [[Dexamethasone co-treated with the compound co-treated with INS1 protein] results in increased expression of PPARG mRNA] (PMID 32017950)
- [Dexamethasone co-treated with the compound co-treated with INS1 protein] affects the expression of PPARG mRNA (PMID 28921615)
- [Dexamethasone co-treated with the compound co-treated with INS1 protein co-treated with Quercetin] results in increased phosphorylation of PRKAB1 protein (PMID 18586010)
- [Dexamethasone co-treated with the compound co-treated with INS1 protein] results in increased expression of LIPE mRNA (PMID 34302803)
- [Dexamethasone co-treated with the compound co-treated with INS1 protein] results in increased expression of LPL mRNA (PMID 34302803)
- [Dexamethasone co-treated with the compound co-treated with INS1 protein] results in increased expression of MGLL mRNA (PMID 34302803)
- [Dexamethasone co-treated with the compound co-treated with INS1 protein] results in increased expression of PNPLA2 mRNA (PMID 34302803)
- [Dexamethasone co-treated with the compound co-treated with INS1 protein] results in increased expression of PPARG mRNA (PMID 23152186, 32017950, 34302803)
- [Dexamethasone co-treated with the compound co-treated with INS1 protein] results in increased expression of PPARG protein (PMID 18586010, 32017950)
- [Dexamethasone co-treated with the compound co-treated with INS1 protein] results in increased expression of SCD1 mRNA (PMID 34302803)
- [Dexamethasone co-treated with the compound co-treated with INS1 protein] results in increased expression of SLC2A4 mRNA (PMID 34302803)
- [Dexamethasone co-treated with the compound co-treated with INS1 protein] results in increased expression of SREBF1 protein (PMID 18586010)
- [Dexamethasone co-treated with the compound co-treated with INS1 protein] results in increased phosphorylation of MAPK1 protein (PMID 18586010, 34302803)
- [Dexamethasone co-treated with the compound co-treated with INS1 protein] results in increased phosphorylation of MAPK3 protein (PMID 18586010, 34302803)
- [Dexamethasone co-treated with INS1 protein co-treated with the compound co-treated with perfluorooctanoic acid] results in decreased methylation of PPARG promoter (PMID 29094436)
- [Dexamethasone co-treated with INS1 protein co-treated with the compound co-treated with perfluorooctanoic acid] results in increased expression of LPL mRNA (PMID 29094436)
- [Dexamethasone co-treated with INS1 protein co-treated with the compound co-treated with perfluorooctanoic acid] results in increased expression of PPARG mRNA (PMID 29094436)
- [Dexamethasone co-treated with INS1 protein co-treated with the compound co-treated with perfluorooctanoic acid] results in increased expression of PPARG protein (PMID 29094436)
- [Dexamethasone co-treated with INS1 protein co-treated with the compound] results in increased cleavage of PARP1 protein (PMID 29704545)
- [Dexamethasone co-treated with INS1 protein co-treated with the compound] results in increased expression of PPARG protein (PMID 29704545)
- [Dexamethasone co-treated with Rosiglitazone co-treated with the compound co-treated with INS1 protein] results in decreased expression of KLF4 mRNA (PMID 16054899)
- [Dexamethasone co-treated with Rosiglitazone co-treated with the compound co-treated with INS1 protein] results in decreased expression of KLF5 mRNA (PMID 16054899)
- [Dexamethasone co-treated with Rosiglitazone co-treated with the compound co-treated with INS1 protein] results in decreased expression of LIPA mRNA (PMID 16054899)
- [Dexamethasone co-treated with Rosiglitazone co-treated with the compound co-treated with INS1 protein] results in decreased expression of MARCKS mRNA (PMID 16054899)
- [Dexamethasone co-treated with Rosiglitazone co-treated with the compound co-treated with INS1 protein] results in decreased expression of MFAP5 mRNA (PMID 16054899)
- [Dexamethasone co-treated with Rosiglitazone co-treated with the compound co-treated with INS1 protein] results in decreased expression of MMP16 mRNA (PMID 16054899)
- [Dexamethasone co-treated with Rosiglitazone co-treated with the compound co-treated with INS1 protein] results in decreased expression of MSMO1 mRNA (PMID 16054899)
- [Dexamethasone co-treated with Rosiglitazone co-treated with the compound co-treated with INS1 protein] results in decreased expression of NID2 mRNA (PMID 16054899)
- [Dexamethasone co-treated with Rosiglitazone co-treated with the compound co-treated with INS1 protein] results in decreased expression of OGN mRNA (PMID 16054899)
- [Dexamethasone co-treated with Rosiglitazone co-treated with the compound co-treated with INS1 protein] results in decreased expression of OMD mRNA (PMID 16054899)
- [Dexamethasone co-treated with Rosiglitazone co-treated with the compound co-treated with INS1 protein] results in decreased expression of PCDH7 mRNA (PMID 16054899)
- [Dexamethasone co-treated with Rosiglitazone co-treated with the compound co-treated with INS1 protein] results in decreased expression of PDGFRB mRNA (PMID 16054899)
- [Dexamethasone co-treated with Rosiglitazone co-treated with the compound co-treated with INS1 protein] results in decreased expression of PLAT mRNA (PMID 16054899)
- [Dexamethasone co-treated with Rosiglitazone co-treated with the compound co-treated with INS1 protein] results in decreased expression of PLK2 mRNA (PMID 16054899)
- [Dexamethasone co-treated with Rosiglitazone co-treated with the compound co-treated with INS1 protein] results in decreased expression of PLSCR2 mRNA (PMID 16054899)
- [Dexamethasone co-treated with Rosiglitazone co-treated with the compound co-treated with INS1 protein] results in decreased expression of PLTP mRNA (PMID 16054899)
- [Dexamethasone co-treated with Rosiglitazone co-treated with the compound co-treated with INS1 protein] results in decreased expression of PTGIS mRNA (PMID 16054899)
- [Dexamethasone co-treated with Rosiglitazone co-treated with the compound co-treated with INS1 protein] results in decreased expression of RPS6KA4 mRNA (PMID 16054899)
- [Dexamethasone co-treated with Rosiglitazone co-treated with the compound co-treated with INS1 protein] results in decreased expression of RRAS mRNA (PMID 16054899)
- [Dexamethasone co-treated with Rosiglitazone co-treated with the compound co-treated with INS1 protein] results in decreased expression of SDC2 mRNA (PMID 16054899)
- [Dexamethasone co-treated with Rosiglitazone co-treated with the compound co-treated with INS1 protein] results in decreased expression of SERPING1 mRNA (PMID 16054899)
- [Dexamethasone co-treated with Rosiglitazone co-treated with the compound co-treated with INS1 protein] results in decreased expression of SFRP1 mRNA (PMID 16054899)
- [Dexamethasone co-treated with Rosiglitazone co-treated with the compound co-treated with INS1 protein] results in decreased expression of SFRP2 mRNA (PMID 16054899)
- [Dexamethasone co-treated with Rosiglitazone co-treated with the compound co-treated with INS1 protein] results in decreased expression of SLC12A2 mRNA (PMID 16054899)
- [Dexamethasone co-treated with Rosiglitazone co-treated with the compound co-treated with INS1 protein] results in decreased expression of SLPI mRNA (PMID 16054899)
- [Dexamethasone co-treated with Rosiglitazone co-treated with the compound co-treated with INS1 protein] results in decreased expression of SOD3 mRNA (PMID 16054899)
- [Dexamethasone co-treated with Rosiglitazone co-treated with the compound co-treated with INS1 protein] results in decreased expression of SQLE mRNA (PMID 16054899)
- [Dexamethasone co-treated with Rosiglitazone co-treated with the compound co-treated with INS1 protein] results in decreased expression of TAGLN mRNA (PMID 16054899)
- [Dexamethasone co-treated with Rosiglitazone co-treated with the compound co-treated with INS1 protein] results in decreased expression of TGTP2 mRNA (PMID 16054899)
- [Dexamethasone co-treated with Rosiglitazone co-treated with the compound co-treated with INS1 protein] results in decreased expression of THBS1 mRNA (PMID 16054899)
- [Dexamethasone co-treated with Rosiglitazone co-treated with the compound co-treated with INS1 protein] results in decreased expression of THBS2 mRNA (PMID 16054899)
- [Dexamethasone co-treated with Rosiglitazone co-treated with the compound co-treated with INS1 protein] results in decreased expression of TIMP1 mRNA (PMID 16054899)
- [Dexamethasone co-treated with Rosiglitazone co-treated with the compound co-treated with INS1 protein] results in decreased expression of TIMP2 mRNA (PMID 16054899)
- [Dexamethasone co-treated with Rosiglitazone co-treated with the compound co-treated with INS1 protein] results in decreased expression of TIMP3 mRNA (PMID 16054899)
- [Dexamethasone co-treated with Rosiglitazone co-treated with the compound co-treated with INS1 protein] results in decreased expression of TNFRSF11B mRNA (PMID 16054899)
- [Dexamethasone co-treated with Rosiglitazone co-treated with the compound co-treated with INS1 protein] results in decreased expression of TPM1 mRNA (PMID 16054899)
- [Dexamethasone co-treated with Rosiglitazone co-treated with the compound co-treated with INS1 protein] results in decreased expression of TUBA1A mRNA (PMID 16054899)
- [Dexamethasone co-treated with Rosiglitazone co-treated with the compound co-treated with INS1 protein] results in decreased expression of TUBB2A mRNA (PMID 16054899)
- [Dexamethasone co-treated with Rosiglitazone co-treated with the compound co-treated with INS1 protein] results in decreased expression of TUBB3 mRNA (PMID 16054899)
- [Dexamethasone co-treated with Rosiglitazone co-treated with the compound co-treated with INS1 protein] results in decreased expression of VCAM1 mRNA (PMID 16054899)
- [Dexamethasone co-treated with Rosiglitazone co-treated with the compound co-treated with INS1 protein] results in decreased expression of VEGFD mRNA (PMID 16054899)
- [Dexamethasone co-treated with Rosiglitazone co-treated with the compound co-treated with INS1 protein] results in decreased expression of YWHAH mRNA (PMID 16054899)
- [Dexamethasone co-treated with Rosiglitazone co-treated with the compound co-treated with INS1 protein] results in increased expression of IRS2 mRNA (PMID 16054899)
- [Dexamethasone co-treated with Rosiglitazone co-treated with the compound co-treated with INS1 protein] results in increased expression of KITL mRNA (PMID 16054899)
- [Dexamethasone co-treated with Rosiglitazone co-treated with the compound co-treated with INS1 protein] results in increased expression of LAMB1 mRNA (PMID 16054899)
- [Dexamethasone co-treated with Rosiglitazone co-treated with the compound co-treated with INS1 protein] results in increased expression of LBP mRNA (PMID 16054899)
- [Dexamethasone co-treated with Rosiglitazone co-treated with the compound co-treated with INS1 protein] results in increased expression of LCN2 mRNA (PMID 16054899)
- [Dexamethasone co-treated with Rosiglitazone co-treated with the compound co-treated with INS1 protein] results in increased expression of LDHB mRNA (PMID 16054899)
- [Dexamethasone co-treated with Rosiglitazone co-treated with the compound co-treated with INS1 protein] results in increased expression of LGALS1 mRNA (PMID 16054899)
- [Dexamethasone co-treated with Rosiglitazone co-treated with the compound co-treated with INS1 protein] results in increased expression of LPL mRNA (PMID 16054899)
- [Dexamethasone co-treated with Rosiglitazone co-treated with the compound co-treated with INS1 protein] results in increased expression of MAPK4 mRNA (PMID 16054899)
- [Dexamethasone co-treated with Rosiglitazone co-treated with the compound co-treated with INS1 protein] results in increased expression of MGLL mRNA (PMID 16054899)
- [Dexamethasone co-treated with Rosiglitazone co-treated with the compound co-treated with INS1 protein] results in increased expression of MGST1 mRNA (PMID 16054899)
- [Dexamethasone co-treated with Rosiglitazone co-treated with the compound co-treated with INS1 protein] results in increased expression of MT1 mRNA (PMID 16054899)
- [Dexamethasone co-treated with Rosiglitazone co-treated with the compound co-treated with INS1 protein] results in increased expression of MT2 mRNA (PMID 16054899)
- [Dexamethasone co-treated with Rosiglitazone co-treated with the compound co-treated with INS1 protein] results in increased expression of NAMPT mRNA (PMID 16054899)
- [Dexamethasone co-treated with Rosiglitazone co-treated with the compound co-treated with INS1 protein] results in increased expression of ORM1 mRNA (PMID 16054899)
- [Dexamethasone co-treated with Rosiglitazone co-treated with the compound co-treated with INS1 protein] results in increased expression of ORM2 mRNA (PMID 16054899)
- [Dexamethasone co-treated with Rosiglitazone co-treated with the compound co-treated with INS1 protein] results in increased expression of ORM3 mRNA (PMID 16054899)
- [Dexamethasone co-treated with Rosiglitazone co-treated with the compound co-treated with INS1 protein] results in increased expression of PCX mRNA (PMID 16054899)
- [Dexamethasone co-treated with Rosiglitazone co-treated with the compound co-treated with INS1 protein] results in increased expression of PDK4 mRNA (PMID 16054899)
- [Dexamethasone co-treated with Rosiglitazone co-treated with the compound co-treated with INS1 protein] results in increased expression of PER1 mRNA (PMID 16054899)
- [Dexamethasone co-treated with Rosiglitazone co-treated with the compound co-treated with INS1 protein] results in increased expression of PLIN2 mRNA (PMID 16054899)
- [Dexamethasone co-treated with Rosiglitazone co-treated with the compound co-treated with INS1 protein] results in increased expression of PLXNA2 mRNA (PMID 16054899)
- [Dexamethasone co-treated with Rosiglitazone co-treated with the compound co-treated with INS1 protein] results in increased expression of POR mRNA (PMID 16054899)
- [Dexamethasone co-treated with Rosiglitazone co-treated with the compound co-treated with INS1 protein] results in increased expression of PPARG mRNA (PMID 16054899)
- [Dexamethasone co-treated with Rosiglitazone co-treated with the compound co-treated with INS1 protein] results in increased expression of PTP4A1 mRNA (PMID 16054899)
- [Dexamethasone co-treated with Rosiglitazone co-treated with the compound co-treated with INS1 protein] results in increased expression of RASA3 mRNA (PMID 16054899)
- [Dexamethasone co-treated with Rosiglitazone co-treated with the compound co-treated with INS1 protein] results in increased expression of RGS2 mRNA (PMID 16054899)
- [Dexamethasone co-treated with Rosiglitazone co-treated with the compound co-treated with INS1 protein] results in increased expression of SCD1 mRNA (PMID 16054899)
- [Dexamethasone co-treated with Rosiglitazone co-treated with the compound co-treated with INS1 protein] results in increased expression of SERPINA3N mRNA (PMID 16054899)
- [Dexamethasone co-treated with Rosiglitazone co-treated with the compound co-treated with INS1 protein] results in increased expression of SERPINE1 mRNA (PMID 16054899)
- [Dexamethasone co-treated with Rosiglitazone co-treated with the compound co-treated with INS1 protein] results in increased expression of SGK1 mRNA (PMID 16054899)
- [Dexamethasone co-treated with Rosiglitazone co-treated with the compound co-treated with INS1 protein] results in increased expression of SLC4A4 mRNA (PMID 16054899)
- [Dexamethasone co-treated with Rosiglitazone co-treated with the compound co-treated with INS1 protein] results in increased expression of SOD2 mRNA (PMID 16054899)
- [Dexamethasone co-treated with Rosiglitazone co-treated with the compound co-treated with INS1 protein] results in increased expression of SPHK1 mRNA (PMID 16054899)
- [Dexamethasone co-treated with Rosiglitazone co-treated with the compound co-treated with INS1 protein] results in increased expression of SREBF1 mRNA (PMID 16054899)
- [Dexamethasone co-treated with Rosiglitazone co-treated with the compound co-treated with INS1 protein] results in increased expression of SULT1A1 mRNA (PMID 16054899)
- [Dexamethasone co-treated with Rosiglitazone co-treated with the compound co-treated with INS1 protein] results in increased expression of TEAD4 mRNA (PMID 16054899)
- [Dexamethasone co-treated with Rosiglitazone co-treated with the compound co-treated with INS1 protein] results in increased expression of TOB1 mRNA (PMID 16054899)
- [Dexamethasone co-treated with Rosiglitazone co-treated with the compound co-treated with INS1 protein] results in increased expression of VCAN mRNA (PMID 16054899)
- [Dexamethasone co-treated with Rosiglitazone co-treated with the compound co-treated with INS1 protein] results in increased expression of XDH mRNA (PMID 16054899)
- dorsomorphin inhibits the reaction [[14-deoxy-11,12-didehydroandrographolide co-treated with the compound co-treated with Dexamethasone co-treated with INS1 protein] results in increased phosphorylation of RPTOR protein] (PMID 30248417)
- dorsomorphin inhibits the reaction [14-deoxy-11,12-didehydroandrographolide inhibits the reaction [[the compound co-treated with Dexamethasone co-treated with INS1 protein] results in increased phosphorylation of RPS6KB1 protein]] (PMID 30248417)
- dorsomorphin inhibits the reaction [rotenoisin A inhibits the reaction [[INS1 protein co-treated with Dexamethasone co-treated with the compound] results in increased expression of PPARG protein]] (PMID 30446312)
- Glycyrrhizic Acid inhibits the reaction [[Dexamethasone co-treated with the compound co-treated with INS1 protein] results in increased expression of LPL mRNA] (PMID 34302803)
- Glycyrrhizic Acid inhibits the reaction [[Dexamethasone co-treated with the compound co-treated with INS1 protein] results in increased expression of PPARG mRNA] (PMID 34302803)
- Glycyrrhizic Acid inhibits the reaction [[Dexamethasone co-treated with the compound co-treated with INS1 protein] results in increased expression of SCD1 mRNA] (PMID 34302803)
- Glycyrrhizic Acid inhibits the reaction [[Dexamethasone co-treated with the compound co-treated with INS1 protein] results in increased expression of SLC2A4 mRNA] (PMID 34302803)
- Glycyrrhizic Acid inhibits the reaction [[Dexamethasone co-treated with the compound co-treated with INS1 protein] results in increased phosphorylation of MAPK1 protein] (PMID 34302803)
- Glycyrrhizic Acid inhibits the reaction [[Dexamethasone co-treated with the compound co-treated with INS1 protein] results in increased phosphorylation of MAPK3 protein] (PMID 34302803)
- [INS1 protein co-treated with Dexamethasone co-treated with the compound co-treated with Troglitazone] results in increased expression of JMJD6 mRNA (PMID 26117538)
- [INS1 protein co-treated with Dexamethasone co-treated with the compound co-treated with Troglitazone] results in increased expression of JMJD6 protein (PMID 26117538)
- [INS1 protein co-treated with Dexamethasone co-treated with the compound co-treated with Troglitazone] results in increased expression of PPARG protein (PMID 26117538)
- [INS1 protein co-treated with Dexamethasone co-treated with the compound] results in increased activity of PARP1 protein (PMID 2523799)
- [INS1 protein co-treated with Dexamethasone co-treated with the compound] results in increased expression of LPL protein (PMID 30446312)
- [INS1 protein co-treated with Dexamethasone co-treated with the compound] results in increased expression of PPARG mRNA (PMID 26972250, 30446312)
- [INS1 protein co-treated with Dexamethasone co-treated with the compound] results in increased expression of PPARG protein (PMID 11101056, 24576443, 30446312)
- [INS1 protein co-treated with Dexamethasone co-treated with the compound] results in increased expression of SREBF1 protein (PMID 11101056)
- [INS1 protein co-treated with Dexamethasone co-treated with the compound] results in increased phosphorylation of STAT5A protein (PMID 26972250)
- [INS1 protein co-treated with Dexamethasone co-treated with the compound] results in increased phosphorylation of STAT5B protein (PMID 26972250)
- [INS1 protein co-treated with Dexamethasone co-treated with the compound] results in increased secretion of LEP protein (PMID 27163856)
- Ivermectin inhibits the reaction [[the compound co-treated with Dexamethasone co-treated with INS1 protein] results in increased expression of PPARG protein] (PMID 31199990)
- IWR-1 compound inhibits the reaction [Raloxifene Hydrochloride inhibits the reaction [[the compound co-treated with Dexamethasone co-treated with INS1 protein] results in increased expression of PPARG protein]] (PMID 31470850)
- JMJD6 mutant form inhibits the reaction [[INS1 protein co-treated with Dexamethasone co-treated with the compound co-treated with Troglitazone] results in increased expression of PPARG protein] (PMID 26117538)
- (+)-JQ1 compound inhibits the reaction [[INS1 protein co-treated with Dexamethasone co-treated with the compound co-treated with Troglitazone] results in increased expression of PPARG protein] (PMID 26117538)
- (+)-JQ1 compound inhibits the reaction [[INS1 protein co-treated with Dexamethasone co-treated with the compound] results in increased expression of PPARG mRNA] (PMID 26972250)
- (+)-JQ1 compound inhibits the reaction [[INS1 protein co-treated with Dexamethasone co-treated with the compound] results in increased phosphorylation of STAT5A protein] (PMID 26972250)
- (+)-JQ1 compound inhibits the reaction [[INS1 protein co-treated with Dexamethasone co-treated with the compound] results in increased phosphorylation of STAT5B protein] (PMID 26972250)
- (+)-JQ1 compound inhibits the reaction [Rosiglitazone promotes the reaction [[INS1 protein co-treated with Dexamethasone co-treated with the compound] results in increased expression of PPARG mRNA]] (PMID 26972250)
- (+)-JQ1 compound inhibits the reaction [[Triiodothyronine co-treated with Rosiglitazone co-treated with INS1 protein co-treated with Dexamethasone co-treated with the compound] results in increased expression of UCP1 mRNA] (PMID 26972250)
- [mangiferin co-treated with the compound co-treated with Dexamethasone co-treated with INS1 protein] results in increased expression of PPARA mRNA (PMID 32417366)
- [mangiferin co-treated with the compound co-treated with Dexamethasone co-treated with INS1 protein] results in increased expression of PPARGC1A mRNA (PMID 32417366)
- [mangiferin co-treated with the compound co-treated with Dexamethasone co-treated with INS1 protein] results in increased expression of PPARGC1A protein (PMID 32417366)
- [mangiferin co-treated with the compound co-treated with Dexamethasone co-treated with INS1 protein] results in increased expression of PPARG protein (PMID 32417366)
- [mangiferin co-treated with the compound co-treated with Dexamethasone co-treated with INS1 protein] results in increased expression of PRDM16 mRNA (PMID 32417366)
- [mangiferin co-treated with the compound co-treated with Dexamethasone co-treated with INS1 protein] results in increased expression of PRDM16 protein (PMID 32417366)
- [mangiferin co-treated with the compound co-treated with Dexamethasone co-treated with INS1 protein] results in increased expression of UCP1 protein (PMID 32417366)
- mono-(2-ethylhexyl)phthalate affects the reaction [[Dexamethasone co-treated with the compound co-treated with INS1 protein] affects the expression of PPARG mRNA] (PMID 28921615)
- [Palmitic Acid co-treated with the compound co-treated with Dexamethasone co-treated with INS1 protein] results in decreased expression of LEP mRNA (PMID 34968464)
- [Palmitic Acid co-treated with the compound co-treated with Dexamethasone co-treated with INS1 protein] results in decreased expression of NFYC mRNA (PMID 34968464)
- [Palmitic Acid co-treated with the compound co-treated with Dexamethasone co-treated with INS1 protein] results in decreased expression of SIRT1 mRNA (PMID 34968464)
- [Palmitic Acid co-treated with the compound co-treated with Dexamethasone co-treated with INS1 protein] results in decreased expression of TFAP2B mRNA (PMID 34968464)
- [Palmitic Acid co-treated with the compound co-treated with Dexamethasone co-treated with INS1 protein] results in decreased secretion of LEP protein (PMID 34968464)
- Palmitic Acid inhibits the reaction [[sodium arsenite co-treated with the compound co-treated with Dexamethasone co-treated with INS1 protein] results in decreased expression of TFAP2B mRNA] (PMID 34968464)

Compound: 1-Methyl-3-isobutylxanthine (MeSH D015056)
